T2 inflammatory pathway (eosinophilic COPD and asthma) and the target sites for anti-IL-5 agents
Eosinophilic inflammation in COPD: from an inflammatory marker to a treatable trait. Benjamin David, et al. Thorax. 2021 Feb;76(2):188-195. PMC7815887, F2

The T2 inflammatory pathway (eosinophilic COPD and asthma) and the target sites for anti-IL-5 agents. Adapted with permission of 2019 Dove Medical Press Limited, from ‘Targeting IL-5 in COPD,’ by Narendra DK and Hanania Na, Int J COPD 2019;14:1045–51. COPD, chronic obstructive pulmonary disease; IL, interleukin.

Text mining of the figure suggests these Homo sapiens genes: IL25, TSLP, IL33, GATA3, IL5RA
